(R)-camphor degradation: steps and enzymes across species

Class: Terpene metabolism. Curated in 1 organisms.

Members:
- Putidaredoxin reductase CamA (EC 1.18.1.5), 1 protein: 2 reduced [2Fe-2S]-[putidaredoxin] + NAD(+) + H(+) = 2 oxidized [2Fe-2S]-[putidaredoxin] + NADH
- Camphor 5-monooxygenase (EC 1.14.15.1), 1 protein: 2 reduced [2Fe-2S]-[putidaredoxin] + (1R,4R)-camphor + O2 + 2 H(+) = (1R,4R,5R)-5-hydroxycamphor + 2 oxidized [2Fe-2S]-[putidaredoxin] + H2O
- 5-exo-hydroxycamphor dehydrogenase (EC 1.1.1.327), 1 protein: (1R,4R,5R)-5-hydroxycamphor + NAD(+) = (1R,4R)-bornane-2,5-dione + NADH + H(+)
- 2,5-diketocamphane 1,2-monooxygenase 2 (EC 1.14.14.108), 1 protein: (1R,4R)-bornane-2,5-dione + FMNH2 + O2 = (1R,4R)-5-oxo-1,2-campholide + FMN + H2O + H(+)
- 2,5-diketocamphane 1,2-monooxygenase 1 (EC 1.14.14.108), 1 protein: (1R,4R)-bornane-2,5-dione + FMNH2 + O2 = (1R,4R)-5-oxo-1,2-campholide + FMN + H2O + H(+)
- 2-oxo-Delta(3)-4,5,5-trimethylcyclopentenylacetyl-CoA monooxygenase (EC 1.14.13.160), 1 protein: [(1R)-2,2,3-trimethyl-5-oxocyclopent-3-enyl]acetyl-CoA + NADPH + O2 + H(+) = [(2R)-3,3,4-trimethyl-6-oxo-3,6-dihydro-1H-pyran-2-yl]acetyl-CoA + NADP(+) + H2O
